Hsd17b12 (Very-long-chain 3-oxoacyl-CoA reductase, O70503), Mus musculus
============================================================

Lipid metabolism enzyme curated in SwissLipids (SLP:000000434). Curated reactions: 1.

- H+ + NADPH + 3-oxooctadecanoyl-CoA => (3R)-hydroxyoctadecanoyl-CoA + NADP+ [RHEA:39152]